S100A8 complex
Organism: Mus musculus
Complex Portal accession: CPX-47
Assembly: Homodimer

Homodimer, stabilised by Ca2+ binding. Binds to toll-like receptor 4 (TLR4).

Properties: There are two EF-hand motifs per monomer and each EF-hand binds one Ca2+ with a different affinity, the affinity of the C-terminal EF-hand being stronger than that of the N-terminal EF-hand. S100A8 additionally binds two zinc ions per homodimer, through two symmetrical, all-His tetracoordination sites which stabilizes it in a tetrameric conformation by tightening the dimer-dimer interface.

Gene Ontology: S100A8 complex (GO:1990661); regulation of Toll signaling pathway (GO:0034121); Toll-like receptor 4 binding (GO:0035662)

Components:
- calcium(2+) (CHEBI:29108), 4 copies
- S100a8 (Protein S100-A8, UniProt P27005), 2 copies

Evidence: biological system reconstruction evidence based on orthology evidence used in manual assertion (ECO:0005544)
References: PMID 22489132, PMID 27251136